Selenium compound metabolic process 1 (Mouse)
Organism: Mus musculus
Type: Gene Ontology causal activity model

Activities in causal order:
1. oxidoreductase activity, acting on paired donors, with incorporation or reduction of molecular oxygen, enabled by protein
   1beta-methylseleno-N-acetyl-D-galactosamine => 2-acetamidoglucal
   occurs in: cytosol
   is causally upstream of step 2 (Txnrd1 methylseleninic acid reductase activity)

2. methylseleninic acid reductase activity, enabled by Txnrd1 [direct assay: PMID 21038895]
   hydron + NADPH(4-) => water + NADP(3-) + methylselenenic acid
   occurs in: cytosol [PMID 10721726]
   part of: selenium compound metabolic process [PMID 21038895]
   provides input for step 3 (Txnrd1 methylselenol reductase activity)

3. methylselenol reductase activity, enabled by Txnrd1 [direct assay: PMID 11782468]
   hydron + NADPH(4-) + methylselenenic acid => water + NADP(3-) + methylselenol
   occurs in: cytosol [PMID 10721726]
   part of: selenium compound metabolic process [PMID 11782468]

Gene products: Txnrd1